MNXR203815: reaction in the MetaNetX namespace

Reaction: N(tele)-methyl-L-histidine (MNXM1372028) = N(tele)-methyl-trans-urocanate (MNXM1377808) + NH4(+) (MNXM729302)
Mass and charge balanced.

The same reaction in each source database:
- Rhea 83943: N(tele)-methyl-L-histidine = N(tele)-methyl-trans-urocanate + NH4(+)
